Decrease, New cuticle secretion leads to Increase, Incomplete ecdysis
Key event relationship 2758, AOP-Wiki
Upstream event: Decrease, New cuticle secretion
Downstream event: Increase, Incomplete ecdysis

Part of:
- Knickkopf leading to mortality (AOP 467)